Aldosterone
organism not stated, Comparative Toxicogenomics Database, MeSH D000450

Aldosterone affects the localization of protein:
- SCNN1A, SCNN1B, SCNN1G (PMID 24269741)

Aldosterone binds to protein:
- NR3C2 (PMID 25204689)

Aldosterone results in increased activity of protein:
- PRKD1 (PMID 24269741)

Aldosterone results in increased expression of mRNA:
- SCNN1A (PMID 24269741)

Aldosterone results in increased expression of:
- SGK1 (PMID 24269741)

Interactions in context:
- AGT protein alternative form results in increased abundance of Aldosterone (PMID 17043157)
- AGT protein modified form results in increased abundance of Aldosterone (PMID 24342267)
- AGT protein modified form results in increased secretion of Aldosterone (PMID 22001352)
- AGT protein results in increased abundance of Aldosterone (PMID 8423551, 8583479)
- Enalaprilat inhibits the reaction [AGT protein modified form results in increased abundance of Aldosterone] (PMID 24342267)
- Fulvestrant inhibits the reaction [nonylphenol promotes the reaction [AGT protein modified form results in increased secretion of Aldosterone]] (PMID 22001352)
- Losartan inhibits the reaction [AGT protein results in increased abundance of Aldosterone] (PMID 8423551, 8583479)
- nonylphenol promotes the reaction [AGT protein modified form results in increased secretion of Aldosterone] (PMID 22001352)
- Spironolactone promotes the reaction [AGT protein alternative form results in increased abundance of Aldosterone] (PMID 17043157)
- [Aldosterone binds to NR3C2 protein] which binds to NCOA1 protein alternative form (PMID 15761029)
- [Aldosterone binds to NR3C2 protein] which binds to NCOA5 protein (PMID 15761029)
- [Aldosterone binds to NR3C2 protein] which binds to NCOA6 protein alternative form (PMID 15761029)
- Aldosterone binds to and results in increased activity of NR3C2 protein (PMID 15761029, 22074142)
- [Aldosterone binds to NR3C2 protein] which binds to NRIP1 protein alternative form (PMID 15761029)
- [Aldosterone binds to NR3C2 protein] which binds to NSD1 protein (PMID 15761029)
- [Aldosterone binds to NR3C2 protein] which binds to PPARGC1A protein alternative form (PMID 15761029)
- [Aldosterone binds to NR3C2 protein] which binds to TRIM24 protein (PMID 15761029)
- [PRL protein co-treated with Aldosterone co-treated with Hydrocortisone] results in increased abundance of 2-amino-1-methyl-6-phenolimidazo(4,5-b)pyridine-DNA adduct (PMID 12473729)
- [PRL protein co-treated with Aldosterone co-treated with Hydrocortisone] results in increased susceptibility to 2-hydroxyamino-1-methyl-6-phenylimidazo(4,5-b)pyridine (PMID 12473729)

Effects on cell and tissue processes:
- Aldosterone results in increased renal sodium ion transport, in Kidney Tubules, Distal (PMID 24269741)
